Activation of cAMP-dependent protein kinase, PKA
Source: PathBank, through Pathway Commons. Organism: Homo sapiens.
These relations were computed from reaction records, so a cited paper may support only one of the underlying steps.

Relations between its molecules:
3',5'-cyclic AMP affects PRKAR1A, PRKAR1B [PMID 17369818, 18784251]; PRKAR2A, PRKAR2B.
Each of ADCY1, ADCY10 changes the state of PRKAR1A, PRKAR1B, PRKAR2A, PRKAR2B [PMID 1677768, 2001286, 2114169, 3104109, 6328915, 7589461 and 23 more].
GNAS changes the state of PRKAR1A, PRKAR1B [PMID 1677768, 2001286, 2114169, 3104109, 6328915, 7589461 and 26 more]; PRKAR2A, PRKAR2B [PMID 1677768, 2001286, 2114169, 3104109, 6328915, 7589461 and 23 more].
ATP is consumed under control of ADCY1, ADCY10 [PMID 7814360, 12834807, 14734786].
ATP is used to produce 3',5'-cyclic AMP [PMID 6285339, 7814360, 12724328, 12834807, 14734786, 15521361].
Each of ADCY1, ADCY10 controls production of 3',5'-cyclic AMP [PMID 7814360, 12834807, 14734786].
Found in complexes with one another: PRKACA, PRKACB, PRKACG, PRKAR1A, PRKAR1B, PRKAR2A, PRKAR2B [PMID 11799244, 15023366, 16940053].
Found in complexes with one another: GNAS, GNB1, GNGT1 [PMID 9739091, 15782186, 25733868].
GNAS interacts with GNB1 [PMID 15782186, 26186194, 28437792, 28514442, 30209400, 33961781 and 1 more]; GNGT1 [PMID 15368366, 33961781].
GNB1 interacts with GNGT1 [PMID 8636150, 9789084, 12486123, 12782285, 19168127, 25675501 and 2 more].

Genes (12): ADCY1, ADCY10, GNAS, GNB1, GNGT1, PRKACA, PRKACB, PRKACG, PRKAR1A, PRKAR1B, PRKAR2A, PRKAR2B
Small molecules (2): 3',5'-cyclic AMP; ATP